COL6A1: pathway-derived functional interactions
Reactome functional interaction network. Organism: Homo sapiens.

- COL6A1 acts on [catalysis, same complex] FYN.
- COL6A1 is acted on by [catalysis, same complex, shared input] PTK2, PTK2B.
- COL6A1 is acted on by [catalysis] CRTAP, P3H1, PPIB.
- COL6A1 is acted on by [expression control] FOS, FOSL1, SMAD3, TAF1, TFAP2A, USF1.
- COL6A1 is functionally linked, without direction, to [same complex, shared input] ACTB, ACTBL2, ACTG1, ACTN1, ACTN2, ACTN4, CAV1, COL6A2, COL6A3, DMBT1, FLNA, FLNB, ITGA1, ITGA10, ITGA11, ITGA2, ITGA2B, ITGA3, ITGA4, ITGA5, ITGA6, ITGA7, ITGA8, ITGA9, ITGAD, ITGAE, ITGAL, ITGAM, ITGAV, ITGAX, ITGB1, ITGB2, ITGB4, ITGB5, ITGB6, ITGB7, ITGB8, ITGBL1, NCAM1, PDGFA, PDGFB, SERPINH1, VCL.
- COL6A1 is functionally linked, without direction, to [same complex] COL6A5, COL6A6, FN1, LAMA1, LAMA2, LAMA3, LAMA4, LAMA5, LAMB1, LAMB2, LAMB3, LAMB4, LAMC1, LAMC2, LAMC3, NTN4.
- COL6A1 is functionally linked, without direction, to [shared input] LIMS1, PARVA, PARVB.